Zfand6 (MGI:MGI:1929510)
GO-CAM causal activity model. Organism: Mus musculus.

Annotated activities:
- Zfand6 acts causally upstream of or within signal transduction [PMID 11054541]
- Zfand6 has protein binding; input Pkn1 [PMID 11054541]